EMX2: innate immunity interactions
Curated in InnateDB. Organism: Homo sapiens.

- CREB1 interacts with EMX2 (physical association; EMX2 dna). chromatin immunoprecipitation array, lymphocyte, chronic myeloid leukemia cell line, PMID 18160048